Curated chemical-gene interactions, Comparative Toxicogenomics Database
Organism: Rattus norvegicus

Interactions in context:
- AGT protein results in increased abundance of the compound (PMID 19145780, 19246637)
- N-(2-cyclohexyloxy-4-nitrophenyl)methanesulfonamide inhibits the reaction [AGT protein results in increased abundance of the compound] (PMID 19145780)
- PD 123319 promotes the reaction [AGT protein results in increased abundance of the compound] (PMID 19246637)
- Valsartan inhibits the reaction [AGT protein results in increased abundance of the compound] (PMID 19145780, 19246637)

Compound: Prostaglandins E (MeSH D011458)
